Kinetic measurements of one enzymatic reaction
Lactococcus lactis subsp. lactis: sugar-phosphatase (EC 3.1.3.23). Source: Purification and characterization of a small membrane-associated sugar phosphate phosphatase that is allosterically activated by HPr(Ser(P)) of the phosphotransferase system in Lactococcus lactis (PMID 7622485).
  - forward direction
  - forward direction; activated by HPr S46A
  - forward direction; activated by HPr S46D

Reaction: H2O + beta-D-Thiogalactopyranoside 6-phosphate <-> Phosphate + beta-D-Thiogalactopyranoside (SABIO-RK)
MetaNetX Reaction: MNXR134143